Candidate Homo sapiens genes, from OCR of the figure and alias matching: IFNG, SLC7A11, ACSL4

Caption: NK cells remodel tumor metabolism to enhance ferroptosis susceptibility. NK cells secrete cytokines such as IFN-γ and TNF-α, which modulate key metabolic pathways in tumor cells governing ferroptosis sensitivity. IFN-γ downregulates system Xc⁻ by suppressing SLC7A11, leading to reduced cystine uptake, GSH depletion, and increased lipid peroxidation. NK cytokines may also suppress SCD1, decreasing MUFA synthesis and increasing PUFA availability for peroxidation. ACSL4 facilitates PUFA incorporation into membrane phospholipids, promoting ferroptosis. Glutamine metabolism supports GSH synthesis via GLS, maintaining antioxidant defenses. While direct NK regulation of glutamine metabolism is unclear, cytokine-mediated tumor microenvironment modulation may indirectly influence this pathway. Overall, NK-induced metabolic reprogramming sensitizes tumor cells to ferroptosis, highlighting a potential synergistic strategy for cancer immunotherapy
Paper: Interplay between natural killer cells and ferroptosis: novel insights in tumor immunity and therapeutic potential. Jing Sun, et al. Cell Commun Signal. 2026;24(NA). PMC12947366, F5
Pathway figure: NK cells remodel tumor metabolism to enhance ferroptosis susceptibility
